Protein N6-methyl-L-lysine
KEGG compound C05544

## Properties
  Formula: C8H15N3O2R2

## Reactions
  Protein lysine + S-Adenosyl-L-methionine <=> Protein N6-methyl-L-lysine + S-Adenosyl-L-homocysteine (R03875, EC 2.1.1.354, 2.1.1.355)
  S-Adenosyl-L-methionine + Protein N6-methyl-L-lysine <=> S-Adenosyl-L-homocysteine + Protein N6,N6-dimethyl-L-lysine (R04866, EC 2.1.1.354, 2.1.1.355)
  Protein N6,N6-dimethyl-L-lysine + 2-Oxoglutarate + Oxygen <=> Protein N6-methyl-L-lysine + Succinate + Formaldehyde + CO2 (R09510, EC 1.14.11.27, 1.14.11.65)
  Protein N6-methyl-L-lysine + 2-Oxoglutarate + Oxygen <=> Protein lysine + Succinate + Formaldehyde + CO2 (R09511, EC 1.14.11.27, 1.14.11.65)
  Protein N6,N6,N6-trimethyl-L-lysine + 2 2-Oxoglutarate + 2 Oxygen <=> Protein N6-methyl-L-lysine + 2 Succinate + 2 Formaldehyde + 2 CO2 (R12459, EC 1.14.11.66, 1.14.11.68)
  Protein N6,N6-dimethyl-L-lysine + Acceptor + H2O <=> Protein N6-methyl-L-lysine + Formaldehyde + Reduced acceptor (R12463, EC 1.14.99.66)
  Protein N6-methyl-L-lysine + Acceptor + H2O <=> Protein lysine + Formaldehyde + Reduced acceptor (R12464, EC 1.14.99.66)

## Pathways
  Lysine degradation (map00310)
  Metabolic pathways (map01100)

## Comment
  Generic compound in reaction hierarchy

## Cross-references
  PubChem: 7880
  ChEBI: 8555
